Aristolochic acid
KEGG compound C08469
Also called: Aristolochic acid I

[Properties]
- Formula: C17H11NO7
- Exact mass: 341.0536
- Mol weight: 341.27

[Classification]
- Phytochemical compounds > Alkaloids > Alkaloids derived from tyrosine > Isoquinoline alkaloids
- Natural toxins > Phytotoxins > Alkaloids > Isoquinoline alkaloids

[Cross-references]
- CAS: 313-67-7
- PubChem: 10662
- ChEBI: 2825
- KNApSAcK: C00001526 C00027516 C00032730
- PDB-CCD: GOQ[PDBj]
- J-GLOBAL: J20.596F
